Gfra2 (MGI:MGI:1195462)
GO-CAM causal activity model. Organism: Mus musculus.

Annotated activities:
- Gfra2 acts causally upstream of or within nervous system development (results in development of parasympathetic nerve) [mutant phenotype: PMID 11069590]
- Gfra2 acts causally upstream of or within not regulation of receptor signaling pathway via STAT [direct assay: PMID 23872421]
- Gfra2 acts causally upstream of or within cell surface receptor protein tyrosine kinase signaling pathway [genetic interaction: PMID 9576965]
- Gfra2 acts causally upstream of or within positive regulation of receptor signaling pathway via STAT (input PR:000045779) [direct assay: PMID 23872421]
- Gfra2 acts causally upstream of or within nervous system development (results in development of lacrimal gland) [mutant phenotype: PMID 11069590]